MNXR178794: TRANS-RXNAVI-26433.ce.brachyexp.D-ERYTHRULOSE_D-ERYTHRULOSE

Reaction: D-erythrulose [side 1] = D-erythrulose [side 2]
Mass and charge balanced. Transport between compartments.

The same reaction in each source database:
- ModelSEED rxn29463 (TRANS-RXNAVI-26433.ce.brachyexp.D-ERYTHRULOSE_D-ERYTHRULOSE): D-Erythrulose [outside] = D-Erythrulose [inside]
